Organism: Mus musculus

Receptors in cell-cell communication lists:
1. Dhx15 (ATP-dependent RNA helicase DHX15): listed by Cain 2020
2. Hrh1 (Histamine H1 receptor): listed by Cain 2020
3. Hrh3 (Histamine H3 receptor): listed by Cain 2020
4. Hrh4 (Histamine H4 receptor): listed by Cain 2020

Ligand: Heca